Candidate Homo sapiens genes, from OCR of the figure and alias matching: IRS1, PTEN, PDK1, PRR5L, PRR5, DEPTOR, MTOR, RICTOR, MLST8, TSC2, TSC1, RHEB

Caption: mTOR signal pathway
Paper: mTOR Mediated Anti-Cancer Drug Discovery. Qingsong Liu, et al. Drug Discov Today Ther Strateg. ;6(2):47-55. PMC2901551, Figure 1
Pathway figure: mTOR signal pathway
